Pathway figure: Integrated understanding of hydrocephalus — a practical approach for a complex disease
Paper: Integrated understanding of hydrocephalus — a practical approach for a complex disease. U. W. Thomale. Childs Nerv Syst. 2021;37(11):3313-3324. PMC8578093, F1

Caption: Seven factors which may be relevant in hydrocephalus pathogenesis: I: decompensation of pulsatility, II: CSF overproduction, III: major pathway obstruction, IV: minor pathway disturbances, V: CSF absorption disturbances, VI: venous congestion, VII: respiratory imbalance. Single factors may be predominantly responsible or different ones may contribute to hydrocephalus genesis. (Abbreviations: CSF, cerebrospinal fluid; FM, foramen of Monro; Aqd, aqueduct; 4thVO, 4th ventricular outlets; VRS, Virchow Robin spaces; PG, Pacchioni granulations; Ri, right; HR, heart rate; CP, choroid plexus)
